Equation: S-methyl-L-methionine + L-selenocysteine = Se-methyl-L-selenocysteine + L-methionine + H(+)
Left side:
- S-methyl-L-methionine [S-methyl-L-methionine zwitterion]: CHEBI:58252; formula C6H14NO2S, charge 1; SMILES C[S+](C)CC[C@H]([NH3+])C(=O)[O-]
- L-selenocysteine [L-selenocysteine zwitterion]: CHEBI:57843; formula C3H7NO2Se, charge 0; SMILES [NH3+][C@@H](C[SeH])C(=O)[O-]
Right side:
- Se-methyl-L-selenocysteine [Se-methyl-L-selenocysteine zwitterion]: CHEBI:58531; formula C4H9NO2Se, charge 0; SMILES C[Se]C[C@H]([NH3+])C(=O)[O-]
- L-methionine [L-methionine zwitterion]: CHEBI:57844; formula C5H11NO2S, charge 0; SMILES CSCC[C@H]([NH3+])C(=O)[O-]
- H(+) [hydron]: CHEBI:15378; formula H, charge 1; SMILES [H+]
Reaction SMILES (left to right): C[S+](C)CC[C@H]([NH3+])C(=O)[O-].[NH3+][C@@H](C[SeH])C(=O)[O-]>>C[Se]C[C@H]([NH3+])C(=O)[O-].CSCC[C@H]([NH3+])C(=O)[O-].[H+]
Status: approved, chemically balanced.

Enzymes curated in Swiss-Prot (2 proteins, 2 organisms):
- Astragalus bisulcatus (Two-grooved milkvetch) (Phaca bisulcata): SMTA (P56707; experimental; PMID:8706715)
- Brassica oleracea var. italica (Broccoli): SMT (Q4VNK0; experimental; PMID:15863700, PMID:17391716)

Literature: PMID:15863700, PMID:8706715, PMID:17391716

Enzyme classification: EC 2.1.1.280, selenocysteine Se-methyltransferase
Gene Ontology function: GO:0016205 selenocysteine methyltransferase activity
Cross-references: MetaCyc RXN-11061; KEGG R10430
Rhea entry RHEA:26341.
